Ortholog: cyclase
KEGG ortholog K15926
Symbol: jadI

[Reactions catalysed]
7,9,12-Decaketide intermediate 3 <=> UWM6 (R09340)

[Pathways]
Biosynthesis of type II polyketide products (map01057)
Biosynthesis of secondary metabolites (map01110)

[Functional classification]
KEGG Orthology (KO) > Brite Hierarchies > Protein families: metabolism > Polyketide biosynthesis proteins
Polyketide biosynthesis proteins > Polyketide synthase (PKS) > Type II PKS > C7-C14 cyclized polyketide type > Nonaketide PKS

[References]
Hertweck C et al. Type II polyketide synthases: gaining a deeper insight into enzymatic teamwork. Nat Prod Rep 24:162-90 (2007) doi:10.1039/b507395m
Kharel MK et al. Enzymatic total synthesis of rabelomycin, an angucycline group antibiotic. Org Lett 12:2814-7 (2010) doi:10.1021/ol1009009
Kulowski K et al. Functional characterization of the jadI gene as a cyclase forming angucyclinones. J Am Chem Soc 121:1786-94 (1999) doi:10.1021/ja982707f
